A KEGG ortholog group

## Functional classification
  KEGG Orthology (KO) > Brite Hierarchies > Protein families: signaling and cellular processes > Transporters
  Transporters > Major facilitator superfamily (MFS) > Drug transporters > Acriflavin-sensitivity (this ortholog) family

The ortholog described above: MFS transporter, YNFM family, putative membrane transport protein
KEGG ortholog K08224
Symbol: ynfM, yybF

## Genes in model organisms
  Escherichia coli K-12 MG1655: ynfM
  Bacillus subtilis subsp. subtilis 168: yybF
  Pseudomonas aeruginosa PAO1: PA5030, PA5219

## Cross-references
  COG: COG0477
  TC: 2.A.1.36
